N-acetylneuraminate degradation in Porphyromonas gingivalis (strain ATCC BAA-308 / W83)

Class: Amino-sugar metabolism

Sub-pathway: D-fructose 6-phosphate from N-acetylneuraminate
Step 5 of 5: Glucosamine-6-phosphate deaminase, gene nagB (PG_0803), UniProt Q7MW43, EC 3.5.99.6
  alpha-D-glucosamine 6-phosphate + H2O = beta-D-fructose 6-phosphate + NH4(+) [RHEA:12172]
  Regulation: Allosterically activated by N-acetylglucosamine 6-phosphate (GlcNAc6P).
  Evidence for the pathway: by sequence model
